# Brain-specific SWI/SNF ATP-dependent chromatin remodeling complex, ARID1B-SMARCA4 variant
Organism: Mus musculus
Complex Portal accession: CPX-1264
Also called: brain-specific BAF ATP-dependent chromatin remodeling complex; brain-specific SWI/SNF ATP-dependent chromatin remodelling complex; brain-specific SWI/SNF complex; brain-specific SWItch/Sucrose Non-Fermentable complex; brain-specific BAF complex; brain-specific BRG1-associated factors complex; brain-specific BRM-associated factors complex; brain-specific mSWI/SNF complex; bBAF complex

An ATP-dependent chromatin remodeling complex which is recruited to tissue- and lineage-specific promoters and enhancers of target genes and then alters chromatin structure. The precise process is undefined but the complex appears to reduce the superhelicity of the promoter region DNA around nucleosomes and may produce short DNA loops that are detached from the the nucleosomes, enabling access to the promoter region for a range of transcription factors and the pre-initiation complex (PIC). The complex also plays a role in double-strand break and nucleotide excision repair mechanisms and in the decatenation of newly replicated sister chromatids, a requirement for proper chromosome segregation during mitosis. Also targeted to chromatin by phosphatidylinositol-4,5-bisphosphate which promotes the complex binding to actin filaments. The complex additionally interacts with a range of nuclear receptors and the vitamin D receptor (Vdr, P48281) via Smarcd subunits. Regulates cell differentiation specifically in post-mitotic brain tissue. In this variant of the complex transcriptional activation is probably driven by the presence of the Arid1b subunit. Removes Polycomb repressive complex 1 and 2 (PRC1 and PRC2) resulting in promoter activation via deubiquitination of H2AK119 and demethylation of H3K27. The SWI/SNF complexes have been reported as consisting of 8 to 14 subunits. It is likely that the two ATPases, Smarca2/Brm (this complex) and Smarca4/Brg1 (CPX-1262) do not co-occur in the same complex. In contrast to the neuron-specific SWI/SNF complex the brain-specific SWI/SNF complex misses core subunit Smarcc1 (P97496) and alternative subunits Actl6a (Q9Z2N8), Smarcd1 (Q61466) or Smarcd3 (Q6P9Z1). May contain pBAF-specific subunit Pbrm1 (Baf180, Q8BSQ9). Mutations in several subunits affect tissue and developmental processes such as nervous system and cardiac development and maintenance of pluripotency resulting in tumorigenesis or the development of intellectual disorders.

Properties: MW approximately 2 MDa. May contain 2 instances of each subunit as calculated total MW for all subunits is approximately 1 MDa. While the complex is recruited to chromatin by lineage-specific transcription factors it also binds directly to the DNA via several of its subunits, such as Arid1b, Smarcb1 and Smarce1. Smarce1 also has DNA binding-bending activity.

Gene Ontology: regulation of G1/S transition of mitotic cell cycle (GO:2000045); positive regulation of double-strand break repair (GO:2000781); regulation of nucleotide-excision repair (GO:2000819); bBAF complex (GO:0140092); chromatin remodeling (GO:0006338); double-stranded DNA binding (GO:0003690); ATPase activity (GO:0016887); chromatin (GO:0000785); ATP binding (GO:0005524); regulation of mitotic metaphase/anaphase transition (GO:0030071); DNA binding, bending (GO:0008301); phosphatidylinositol-4,5-bisphosphate binding (GO:0005546); positive regulation of cell differentiation (GO:0045597); regulation of transcription from RNA polymerase II promoter (GO:0006357); regulation of G0 to G1 transition (GO:0070316); ATPase-dependent chromatin remodeler activity (GO:0140658)

Components:
1. Arid1b (UniProt E9Q6R4)
2. Smarce1 (SWI/SNF-related matrix-associated actin-dependent regulator of chromatin subfamily E member 1, UniProt O54941)
3. Actb (Actin, cytoplasmic 1, UniProt P60710)
4. Smarca4 (SWI/SNF-related matrix-associated actin-dependent regulator of chromatin subfamily A member 4, UniProt Q3TKT4)
5. Smarcc2 (SWI/SNF complex subunit SMARCC2, UniProt Q6PDG5)
6. Smarcd2 (SWI/SNF-related matrix-associated actin-dependent regulator of chromatin subfamily D member 2, UniProt Q99JR8)
7. Actl6b (Actin-like protein 6B, UniProt Q99MR0)
8. Smarcb1 (SWI/SNF-related matrix-associated actin-dependent regulator of chromatin subfamily B member 1, UniProt Q9Z0H3)

EC: 3.6.4
Evidence: biological system reconstruction evidence based on inference from background scientific knowledge used in manual assertion (ECO:0005547)
References: PMID 11790558, PMID 18809673, PMID 23644491, PMID 11073988, PMID 9843504, PMID 28408647, PMID 10884406, PMID 9845365, PMID 12620226, PMID 28695822